Organism: Pseudomonas aeruginosa PAO1
General function: generation of precursor metabolites and energy, nitrate assimilation
Specific function: electron carrier activity, heme binding

Protein: cytochrome c Snr1 cytochrome c Hsc (snr1, PA3032)